# Cholecystokinin receptors
Class: G protein-coupled receptor

Members:
1. CCK1 receptor: CCKAR (cholecystokinin A receptor)
2. CCK2 receptor: CCKBR (cholecystokinin B receptor)